Regulon: DvMF_1708 regulon
Organism: Desulfovibrio vulgaris str. Miyazaki F
Source: RegPrecise 3
Regulator type: Transcription factor
Size: 5 genes in 1 operons
Method: comparative genomics reconstruction; positions are relative to the first gene's start codon
Regulator family: CRP
Regulator locus tag: DvMF_1708
Regulog: DvMF_1708 - Desulfovibrionales

Regulated operons:
Operon DvMF_1711-DvMF_1710-DvMF_1709-DvMF_1708-DvMF_1707
  Site: TTATCGTCCCCGCGATAG at -151 (score 6.7)
  DvMF_1711: protein of unknown function DUF81
  DvMF_1710: fumarate reductase/succinate dehydrogenase flavoprotein domain protein
  DvMF_1709: iron-sulfur binding protein
  DvMF_1708: transcriptional regulator, Crp/Fnr family
  DvMF_1707: hypothetical membrane protein
